# UDP-N-acetyl-alpha-D-glucosaminouronate 4-epimerase
EC 5.1.3.45
Also called: tviC (gene name); wbpP (gene name); UDP-N-acetylglucosaminuronic acid 4-epimerase

Reactions in KEGG:
- UDP-N-acetyl-2-amino-2-deoxy-D-glucuronate <=> UDP-N-acetyl-D-galactosaminuronic acid (R08706)

Pathways:
- O-Antigen nucleotide sugar biosynthesis (map00541)
- Metabolic pathways (map01100)

Orthologs:
- UDP-N-acetyl-alpha-D-glucosaminouronate 4-epimerase (tviC, vipB, K22925)
- UDP-N-acetylglucosamine/UDP-N-acetyl-alpha-D-glucosaminouronate 4-epimerase (wbpP, K02473)
